Protein: Thra (thyroid hormone receptor alpha)
Species: Mus musculus
Database: PhosphoSitePlus regulatory sites
Protein type: DNA-binding; Nuclear receptor; Transcription factor
UniProt: P63058

Modified sites with a known effect (2):
- K283 sumoylation: LSGEMAVkREQLKNG | domain Hormone_recep | function: intracellular localization | process: cell cycle regulation; cell growth, induced; transcription, induced | other binding: DNA (induced) | note: mutant mice had reduced fat stores on normal chow, and was reduced, more on high fat diets ;  reduced CREB and AP1-mediated gene expression, reduced TR-alpha?CREB interaction in mutant preadipocytes;   decreased preadipocyte proliferation, reduced white adipose stores and adipocyte cell diameter in mutant mice; (K283Q/K288R)-/- mutant: reduced nuclear  localization  of cyclin D1, cyclin D2, Cdk4 and Cdk2 in human primary preadipocytes | PMID 34916557
- K288 sumoylation: AVKREQLkNGGLGVV | domain Hormone_recep | function: intracellular localization | process: cell cycle regulation; cell growth, induced; transcription, induced | other binding: DNA (induced) | note: mutant mice had reduced fat stores on normal chow, and was reduced, more on high fat diets ;  reduced CREB and AP1-mediated gene expression, reduced TR-alpha?CREB interaction in mutant preadipocytes;   decreased preadipocyte proliferation, reduced white adipose stores and adipocyte cell diameter in mutant mice; (K283Q/K288R)-/- mutant: reduced nuclear  localization  of cyclin D1, cyclin D2, Cdk4 and Cdk2 in human primary preadipocytes | PMID 34916557
